Pathway: peptidoglycan biosynthesis
Organism: Nitrosomonas europaea (strain ATCC 19718 / CIP 103999 / KCTC 2705 / NBRC 14298)

Class: Cell wall biogenesis

Member: D-alanine--D-alanine ligase, gene ddl (NE0994), UniProt Q82VS0, EC 6.3.2.4
  2 D-alanine + ATP = D-alanyl-D-alanine + ADP + phosphate + H(+) [RHEA:11224]
  Cofactors: Mg(2+), Mn(2+)
  Location: Cytoplasm
  Evidence for the pathway: by sequence model
Member: Probable peptidoglycan glycosyltransferase FtsW, gene ftsW (NE0990), UniProt Q82VS4, EC 2.4.99.28
  [GlcNAc-(1->4)-Mur2Ac(oyl-L-Ala-gamma-D-Glu-L-Lys-D-Ala-D-Ala)](n)-di-trans,octa-cis-undecaprenyl diphosphate + beta-D-GlcNAc-(1->4)-Mur2Ac(oyl-L-Ala-gamma-D-Glu-L-Lys-D-Ala-D-Ala)-di-trans,octa-cis-undecaprenyl diphosphate = [GlcNAc-(1->4)-Mur2Ac(oyl-L-Ala-gamma-D-Glu-L-Lys-D-Ala-D-Ala)](n+1)-di-trans,octa-cis-undecaprenyl diphosphate + di-trans,octa-cis-undecaprenyl diphosphate + H(+) [RHEA:23708]
  Location: Cell inner membrane; Multi-pass membrane protein
  Function: Peptidoglycan polymerase that is essential for cell division.
  Evidence for the pathway: by sequence model
Member: Phospho-N-acetylmuramoyl-pentapeptide-transferase, gene mraY (NE0988), UniProt Q82VS6, EC 2.7.8.13
  UDP-N-acetyl-alpha-D-muramoyl-L-alanyl-gamma-D-glutamyl-meso-2,6-diaminopimeloyl-D-alanyl-D-alanine + di-trans,octa-cis-undecaprenyl phosphate = di-trans,octa-cis-undecaprenyl diphospho-N-acetyl-alpha-D-muramoyl-L-alanyl-D-glutamyl-meso-2,6-diaminopimeloyl-D-alanyl-D-alanine + UMP [RHEA:28386]
  Cofactors: Mg(2+)
  Location: Cell inner membrane; Multi-pass membrane protein
  Evidence for the pathway: by sequence model
Member: Biosynthetic peptidoglycan transglycosylase, gene mtgA (NE1628), UniProt Q82U73, EC 2.4.99.28
  [GlcNAc-(1->4)-Mur2Ac(oyl-L-Ala-gamma-D-Glu-L-Lys-D-Ala-D-Ala)](n)-di-trans,octa-cis-undecaprenyl diphosphate + beta-D-GlcNAc-(1->4)-Mur2Ac(oyl-L-Ala-gamma-D-Glu-L-Lys-D-Ala-D-Ala)-di-trans,octa-cis-undecaprenyl diphosphate = [GlcNAc-(1->4)-Mur2Ac(oyl-L-Ala-gamma-D-Glu-L-Lys-D-Ala-D-Ala)](n+1)-di-trans,octa-cis-undecaprenyl diphosphate + di-trans,octa-cis-undecaprenyl diphosphate + H(+) [RHEA:23708]
  Location: Cell inner membrane; Single-pass membrane protein
  Evidence for the pathway: by sequence model
Member: UDP-N-acetylglucosamine 1-carboxyvinyltransferase, gene murA (NE1852), UniProt Q82TN2, EC 2.5.1.7
  phosphoenolpyruvate + UDP-N-acetyl-alpha-D-glucosamine = UDP-N-acetyl-3-O-(1-carboxyvinyl)-alpha-D-glucosamine + phosphate [RHEA:18681]
  Location: Cytoplasm
  Function: Cell wall formation. Adds enolpyruvyl to UDP-N-acetylglucosamine.
  Evidence for the pathway: by sequence model
Member: UDP-N-acetylenolpyruvoylglucosamine reductase, gene murB (NE0993), UniProt Q82VS1, EC 1.3.1.98
  UDP-N-acetyl-alpha-D-muramate + NADP(+) = UDP-N-acetyl-3-O-(1-carboxyvinyl)-alpha-D-glucosamine + NADPH + H(+) [RHEA:12248]
  Cofactors: FAD
  Location: Cytoplasm
  Function: Cell wall formation.
  Evidence for the pathway: by sequence model
Member: UDP-N-acetylmuramate--L-alanine ligase, gene murC (NE0992), UniProt Q82VS2, EC 6.3.2.8
  UDP-N-acetyl-alpha-D-muramate + L-alanine + ATP = UDP-N-acetyl-alpha-D-muramoyl-L-alanine + ADP + phosphate + H(+) [RHEA:23372]
  Location: Cytoplasm
  Evidence for the pathway: by sequence model
Member: UDP-N-acetylmuramoylalanine--D-glutamate ligase, gene murD (NE0989), UniProt Q82VS5, EC 6.3.2.9
  UDP-N-acetyl-alpha-D-muramoyl-L-alanine + D-glutamate + ATP = UDP-N-acetyl-alpha-D-muramoyl-L-alanyl-D-glutamate + ADP + phosphate + H(+) [RHEA:16429]
  Location: Cytoplasm
  Function: Cell wall formation. Catalyzes the addition of glutamate to the nucleotide precursor UDP-N-acetylmuramoyl-L-alanine (UMA).
  Evidence for the pathway: by sequence model
Member: UDP-N-acetylmuramoyl-L-alanyl-D-glutamate--2,6-diaminopimelate ligase, gene murE (NE0986), UniProt Q82VS8, EC 6.3.2.13
  UDP-N-acetyl-alpha-D-muramoyl-L-alanyl-D-glutamate + meso-2,6-diaminopimelate + ATP = UDP-N-acetyl-alpha-D-muramoyl-L-alanyl-gamma-D-glutamyl-meso-2,6-diaminopimelate + ADP + phosphate + H(+) [RHEA:23676]
  Cofactors: Mg(2+)
  Location: Cytoplasm
  Function: Catalyzes the addition of meso-diaminopimelic acid to the nucleotide precursor UDP-N-acetylmuramoyl-L-alanyl-D-glutamate (UMAG) in the biosynthesis of bacterial cell-wall peptidoglycan.
  Evidence for the pathway: by sequence model
Member: UDP-N-acetylglucosamine--N-acetylmuramyl-(pentapeptide) pyrophosphoryl-undecaprenol N-acetylglucosamine transferase, gene murG (NE0991), UniProt Q82VS3, EC 2.4.1.227
  di-trans,octa-cis-undecaprenyl diphospho-N-acetyl-alpha-D-muramoyl-L-alanyl-D-glutamyl-meso-2,6-diaminopimeloyl-D-alanyl-D-alanine + UDP-N-acetyl-alpha-D-glucosamine = di-trans,octa-cis-undecaprenyl diphospho-[N-acetyl-alpha-D-glucosaminyl-(1->4)]-N-acetyl-alpha-D-muramoyl-L-alanyl-D-glutamyl-meso-2,6-diaminopimeloyl-D-alanyl-D-alanine + UDP + H(+) [RHEA:31227]
  Location: Cell inner membrane; Peripheral membrane protein; Cytoplasmic side
  Evidence for the pathway: by sequence model
